MNXR199710: gamma-glutamyltransferase

Reaction: a proteinogenic amino acid (MNXM1075) + (13R)-S-glutathionyl-(14S)-hydroxy-(4Z,7Z,9E,11E,16Z,19Z)-docosahexaenoate (MNXM745241) = an alpha-(gamma-L-glutamyl)-L-amino acid (MNXM730664) + (13R)-S-cysteinylglycyl-(14S)-hydroxy-(4Z,7Z,9E,11E,16Z,19Z)-docosahexaenoate (MNXM745242)
Not balanced or not checked.
Compounds:
- a proteinogenic amino acid (MNXM1075; metacycM:Amino-Acids-20), C2H4NO2*, charge 0, SMILES [*][C@H]([NH3+])C(=O)[O-]
- (13R)-S-glutathionyl-(14S)-hydroxy-(4Z,7Z,9E,11E,16Z,19Z)-docosahexaenoate (MNXM745241; chebi:137407), C32H45N3O9S, charge -2, SMILES CC/C=C\C/C=C\C[C@H](O)[C@@H](/C=C/C=C/C=C\C/C=C\CCC(=O)[O-])SC[C@H](NC(=O)CC[C@H]([NH3+])C(=O)[O-])C(=O)NCC(=O)[O-]
- an alpha-(gamma-L-glutamyl)-L-amino acid (MNXM730664; chebi:71304), C7H10N2O5*, charge -1, SMILES [*][C@H](NC(=O)CC[C@H]([NH3+])C(=O)[O-])C(=O)[O-]
- (13R)-S-cysteinylglycyl-(14S)-hydroxy-(4Z,7Z,9E,11E,16Z,19Z)-docosahexaenoate (MNXM745242; chebi:137408), C27H39N2O6S, charge -1, SMILES CC/C=C\C/C=C\C[C@H](O)[C@@H](/C=C/C=C/C=C\C/C=C\CCC(=O)[O-])SC[C@H]([NH3+])C(=O)NCC(=O)[O-]
EC numbers: 2.3.2.2 (gamma-glutamyltransferase)

The same reaction in each source database:
- MetaCyc RXN-23014: MCTR1 + a proteinogenic amino acid => MCTR2 + an alpha-(gamma-L-glutamyl)-L-amino acid
